Pentose phosphate pathway in Haemophilus ducreyi (strain 35000HP / ATCC 700724)

Class: Carbohydrate degradation

Sub-pathway: D-ribose 5-phosphate from D-ribulose 5-phosphate (non-oxidative stage)
Step 1 of 1: Ribose-5-phosphate isomerase A, gene rpiA (HD_0199), UniProt Q7VP95, EC 5.3.1.6
  aldehydo-D-ribose 5-phosphate = D-ribulose 5-phosphate [RHEA:14657]
  Evidence for the pathway: by sequence model

Sub-pathway: D-glyceraldehyde 3-phosphate and beta-D-fructose 6-phosphate from D-ribose 5-phosphate and D-xylulose 5-phosphate (non-oxidative stage)
Step 2 of 3: Transaldolase, gene tal (HD_0310), UniProt Q7VP02, EC 2.2.1.2
  D-sedoheptulose 7-phosphate + D-glyceraldehyde 3-phosphate = D-erythrose 4-phosphate + beta-D-fructose 6-phosphate [RHEA:17053]
  Location: Cytoplasm
  Evidence for the pathway: by sequence model

Sub-pathway: D-ribulose 5-phosphate from D-glucose 6-phosphate (oxidative stage)
Step 3 of 3: 6-phosphogluconate dehydrogenase, decarboxylating, gene gnd (HD_0833), UniProt Q7VMX4, EC 1.1.1.44
  6-phospho-D-gluconate + NADP(+) = D-ribulose 5-phosphate + CO2 + NADPH [RHEA:10116]
  Evidence for the pathway: by similarity
